An enzyme

Name of this enzyme: Deleted entry
EC 3.2.1.29
Class: Hydrolases > Glycosylases > Glycosidases, i.e. enzymes that hydrolyse O- and S-glycosyl compounds

Comment
- Deleted entry: chitobiase. Now included with EC 3.2.1.52, beta-N-acetylhexosaminidase

History
- EC 3.2.1.29 created 1961, deleted 1972
